OptFlux repository model iNJ661m: genome-scale metabolic model of Mycobacterium tuberculosis H37Rv

The model has 1049 reactions, 934 metabolites and 663 genes. Metabolites by compartment: cytoplasm 742, extracellular 192.

Subsystems (reactions, genes):
- Membrane Metabolism: 103, 47
- Transport: 101, 61
- Exchange: 99, 0
- Fatty Acid Metabolism: 90, 54
- Cofactor Metabolism: 58, 43
- Purine Metabolism: 49, 59
- Pyrimidine Metabolism: 41, 19
- Sugar Metabolism: 37, 35
- Nucleotide Sugar Metabolism: 37, 15
- Redox Metabolism: 35, 43
- Peptidoglycan Metabolism: 31, 15
- Porphyrin Metabolism: 26, 22
- Other Amino Acid Metabolism: 24, 15
- Glycolysis: 23, 30
- Pantothenate and CoA Metabolism: 20, 19
- Citric Acid Cycle: 19, 29
- Folate Metabolism: 19, 13
- Phenylalanine Tyrosine Tryptophan Metabolism: 19, 18
- Ubiquinone Metabolism: 18, 21
- Glutamate Metabolism: 17, 22
- Pyruvate Metabolism: 17, 15
- Polyprenyl Metabolism: 17, 13
- Methionine Metabolism: 16, 13
- Glycine Serine and Threonine Metabolism: 16, 16
- Valine Leucine and Isoleucine Metabolism: 14, 12
- Arginine and Proline Metabolism: 12, 6
- Alanine and Aspartate Metabolism: 11, 8
- Pentose Phosphate Pathway: 11, 12
- Riboflavin Metabolism: 10, 9
- Histidine Metabolism: 10, 10
- Urea Cycle: 9, 7
- Glyoxylate Metabolism: 9, 6
- Biotin Metabolism: 8, 6
- Lysine Metabolism: 7, 7
- Miscellaneous: 5, 4
- Cysteine Metabolism: 5, 7
- Thiamine Metabolism: 3, 3
- Methylcitrate Cycle: 3, 5

Biomass reaction biomass composition for Mycobacterium tuberculosis v 01   60 atp: 0.001681 acyl-phosphatidylinositol-mannoside-tuberculosis + 0.001488 acyl-phosphatidylinositol-mannoside-di-mannose-tuberculosis + 0.001335 acyl-phosphatidylinositol-mannoside-tri-mannose-tuberculosis + 0.001211 acyl-phosphatidylinositol-mannoside-tetra-mannose-tuberculosis + 0.001274 di-acyl-phosphatidylinositol-mannoside-di-mannose-tuberculosis + 0.002076 phosphatidylinositol-mannoside-tuberculosis + 0.00179 phosphatidylinositol-mannoside-di-mannose-tuberculosis + 0.001573 phosphatidylinositol-mannoside-tri-mannose-tuberculosis + 0.001403 phosphatidylinositol-mannoside-tetra-mannose-tuberculosis + 0.001266 phosphatidylinositol-mannoside-penta-mannose-tuberculosis + 0.001154 phosphatidylinositol-mannoside-hexa-mannose-tuberculosis + 0.230181 N-Acetyl-D-glucosamine-1-phosphate + 0.405957 L-Alanine + 0.139026 AMP + 0.000731 arabinan-arabinofuranose-galactofuranosyl-30-rhamanosyl-N-acetylglucosamyl-undecaprenyl-diphosphate-M-tb + 0.015676 Arachidic-acid + 0.120416 L-Arginine + 0.047699 L-Asparagine + 0.120308 L-Aspartate + 60 ATP + 0.005859 cardiolipin-dihexadecanoyl-dimethylstearoyl + 0.250951 CMP + 0.022 L-Cysteine + 0.003492 dAMP + 0.006663 dCMP + 1e-06 decaprenylphosphoryl-beta-D-arabinofuranose + 1e-06 decaprenylphosphoryl-beta-D-5-phosphoribose + 0.006659 dGMP + 1e-06 7-8-Dihydrofolate + 0.003653 dTMP + 0.001498 iron-III-chelated-carboxymycobactin-T-R8-carbon-final-carbon-is-carboxyl-group + 1e-06 FMN + 0.055474 D-Galactose + 1e-06 D-Glucosamine-6-phosphate + 0.163152 D-Glucose + 0.05812 L-Glutamine + 0.090007 L-Glutamate + 0.335808 Glycine + 0.025359 Glycerol + 0.243651 GMP + 60 H2O + 0.235152 Hexadecanoate-n-C160 + 0.01094 Hexadecenoate-n-C161 + 0.058352 hexacosanoate-n-C260 + 0.040617 L-Histidine + 1e-06 Hydroxymethylbilane + 0.087731 L-Isoleucine + 1e-06 potassium + 0.003338 keto-mycolate-2-cyclopropanated-rings + 0.204706 L-Leucine + 0.03909 L-Lysine + 0.095065 D-Mannose + 0.00784 methyl-behenic-acid + 0.001402 mycobactin-S + 0.034889 L-Methionine + 0.001184 phenolic-glycolipid-Mtb + 0.003291 keto-mycolate-1-cyclopropanated-rings + 0.003365 methoxy-mycolate-1-cyclopropanated-ring + 0.095802 10-methylstearic-acid + 1e-06 Menaquinol-8 + 0.011003 mycolate-2-cyclopropanated-rings + 1e-06 Sodium + 1e-06 Nicotinamide-adenine-dinucleotide + 1e-06 Nicotinamide-adenine-dinucleotide-phosphate + 0.034837 octadecanoate-n-C180 + 0.009849 octadecenoate-n-C181 + 0.006798 1-2-sn-glycerol-3-phosphate + 0.00724 1-2-dihexadecanoyl-sn-glycerol-3-phosphate + 0.006407 1-2-sn-glycerol-3-phosphate + 1e-06 Pantetheine-4-phosphate + 0.001251 penta-acyl-trehalose + 0.000273 phthiocerol-dimycocerosate-A-Mtb + 0.004061 phosphatidylethanolamine-dihexadecanoyl-n-C160 + 0.01885 peptidoglycan-subunit-for-Mycobacterium-tuberculosis + 0.01885 peptidoglycan-subunit-for-Mycobacterium-tuberculosis + 0.00613 Phosphatidylglycerol-hexadecanoyl-methylstearoyl + 0.006487 Phosphatidylglycerol-dihexadecanoyl-n-C160 + 0.00581 Phosphatidylglycerol-dimethylstearoyl-C190 + 0.006453 phenol-palmitic-acid + 0.048102 L-Phenylalanine + 1e-06 Protoheme + 0.000263 phenol-phthiocerol-dimycocerosate-Mtb + 0.138034 L-Proline + 1e-06 Quinolinate + 0.021723 D-Ribose + 1e-06 Riboflavin + 0.143397 L-Serine + 0.001137 sulfonated-tetra-acyl-trehalose + 0.001176 tetra-acyl-trehalose + 1e-06 5-6-7-8-Tetrahydrofolate + 1e-06 Thiamin + 0.135712 L-Threonine + 0.001106 tetramycolyl-hexaarabinoside-tdm1-tdm2-tre-Mtb + 0.0011 tetramycolyl-hexaarabinoside-tdm1-tdm3-tre-Mtb + 0.001104 tetramycolyl-hexaarabinoside-tdm1-tdm4-tre-Mtb + 0.001097 tetramycolyl-hexaarabinoside-tdm2-tdm3-tre-Mtb + 0.006491 alpha-alpha-Trehalose-6-phosphate + 0.00797 Trehalose + 0.006474 trehalose-2-sulfate + 0.020124 L-Tryptophan + 0.012193 tetradecanoate-n-C140 + 0.031756 L-Tyrosine + 0.001008 Undecaprenyl-diphospho-N-acetylmuramoyl-N-acetylglucosamine-L-alanyl-D-glutamyl-L-lysyl-D-alanyl-D-alanine + 0.001008 Undecaprenyl-diphospho-N-acetylmuramoyl-N-acetylglucosamine-L-alanyl-gamma-D-glutamyl-L-lysyl-D-alanyl-D-alanine + 0.000986 Undecaprenyl-diphospho-N-acetylmuramoyl-N-acetylglucosamine-L-ala-D-glu-meso-2-6-diaminopimeloyl-D-ala-D-ala + 0.002793 UDP-N-acetylmuramate + 1e-06 Undecaprenyl-diphosphate + 0.000977 Undecaprenyl-diphospho-N-glycolylmuramoyl-N-acetylglucosamine-L-ala-D-glu-meso-2-6-diaminopimeloyl-D-ala-D-ala + 0.131604 UMP + 0.205827 L-Valine => 60 ADP + 60 H + 60 Phosphate